TRIM25 protein (gene TRIM25, UniProt A6QLA8, BMDBP02500)

Organism: Bos taurus
Type: enzyme
General function: Involved in protein binding

Associated metabolites:
Zinc